Malonyl-CoA biosynthesis in Salmonella gallinarum (strain 287/91 / NCTC 13346)

Class: Lipid metabolism

Sub-pathway: malonyl-CoA from acetyl-CoA
Step 1 of 1: Acetyl-coenzyme A carboxylase carboxyl transferase subunit alpha, gene accA (SG0236), UniProt B5R5I8, EC 2.1.3.15
  N(6)-carboxybiotinyl-L-lysyl-[protein] + acetyl-CoA = N(6)-biotinyl-L-lysyl-[protein] + malonyl-CoA [RHEA:54728]
  Location: Cytoplasm
  Evidence for the pathway: by sequence model
Step 1 of 1: Acetyl-coenzyme A carboxylase carboxyl transferase subunit beta, gene accD (SG2396), UniProt B5RCJ1, EC 2.1.3.15
  N(6)-carboxybiotinyl-L-lysyl-[protein] + acetyl-CoA = N(6)-biotinyl-L-lysyl-[protein] + malonyl-CoA [RHEA:54728]
  Cofactors: Zn(2+)
  Location: Cytoplasm
  Evidence for the pathway: by sequence model
